Organism: Homo sapiens
Assembly: Heterotetramer

Components:
- CSNK2A2 (Casein kinase II subunit alpha', UniProt P19784), 2 copies
- CSNK2B (Casein kinase II subunit beta, UniProt P67870), 2 copies

EC: 2.7.11.1
Rhea reactions: RHEA:17989, RHEA:46608
Evidence: biological system reconstruction evidence based on paralogy evidence used in manual assertion (ECO:0005546)
References: PMID 11574463, PMID 12396231

Complex: Casein kinase II complex, CSNK2A2 variant
Complex Portal accession: CPX-2428
Also called: CK2 alpha' complex

Serine/threonine-protein kinase that phosphorylates substrates containing acidic residues C-terminal to the phosphorylated serine or threonine.

Properties: The CK2B regulatory subunits orm a stable dimer linking the two catalytic subunits CK2A, which make no direct contact with one another. Each CK2A interacts with both regulatory chains, predominantly via an extended C-terminal tail of the regulatory domains. CK2A is a constitutively active enzyme. Its interacting partner CK2B does not switch on/off the CK2A activity when assembling with it in the tetrameric complex which instead shows increased or decreased activity on different subsets of substrates in comparison with the monomeric CK2A. The inactive form of the enzyme consists of asymmetric A2B2 tetramers organized in trimeric rings

Gene Ontology: protein serine/threonine kinase activity (GO:0004674); protein kinase CK2 complex (GO:0005956)